MAP3K12 (Homo sapiens): relations recorded in PhosphoSitePlus

MAP3K12 controls phosphorylation of MYL12B [PMID 10233893, 10579722, 11278951, 11384979, 11781833, 12185584 and 77 more].